Organism: Staphylococcus epidermidis (strain ATCC 35984 / DSM 28319 / BCRC 17069 / CCUG 31568 / BM 3577 / RP62A)

Sub-pathway: L-glutamate 5-semialdehyde from L-ornithine
Step 1 of 1: Ornithine aminotransferase, gene rocD (SERP0545), UniProt Q5HQK4, EC 2.6.1.13
  a 2-oxocarboxylate + L-ornithine = L-glutamate 5-semialdehyde + an L-alpha-amino acid [RHEA:13877]
  Cofactors: pyridoxal 5'-phosphate
  Location: Cytoplasm
  Evidence for the pathway: by sequence model

Sub-pathway: L-proline from L-glutamate 5-semialdehyde
Step 1 of 1: Pyrroline-5-carboxylate reductase, gene proC (SERP1065), UniProt Q5HP48, EC 1.5.1.2
  L-proline + NADP(+) = (S)-1-pyrroline-5-carboxylate + NADPH + 2 H(+) [RHEA:14109]
  L-proline + NAD(+) = (S)-1-pyrroline-5-carboxylate + NADH + 2 H(+) [RHEA:14105]
  Location: Cytoplasm
  Function: Catalyzes the reduction of 1-pyrroline-5-carboxylate (PCA) to L-proline.
  Evidence for the pathway: by sequence model

Pathway: L-proline biosynthesis (amino-acid biosynthesis) in Staphylococcus epidermidis (strain ATCC 35984 / DSM 28319 / BCRC 17069 / CCUG 31568 / BM 3577 / RP62A).
